Candidate Homo sapiens genes, from OCR of the figure and alias matching: TRIP6, NOD2, CARD9, TAB1, CCL2, TAB2, TAB3, CASP1, NFS1

Caption: KEGG pathway of the significantly enriched NOD-like receptor signaling pathway. Red and green outline represent up-regulated DEGs and down-regulated DEGs, respectively,,.
Paper: Deep Transcriptomic Analysis of Black Rockfish (Sebastes schlegelii) Provides New Insights on Responses to Acute Temperature Stress. Likang Lyu, et al. Sci Rep. 2018;8:9113. PMC6002380, F4
Pathway figure: NOD-like receptor signaling pathway
